Organism: Betacoronavirus England 1

Components:
1. rep processed chain (Replicase polyprotein 1ab, UniProt K9N7C7-PRO_0000422441)
2. rep processed chain (Replicase polyprotein 1ab, UniProt K9N7C7-PRO_0000422442)

Disease: Coronavirus infectious disease [EFO:0007224]: results in infection in animals and humans, has material basis in coronaviruses, which are transmitted by droplet spread of respiratory secretions or transmitted by ingestion of contaminated food.
EC: 3.4.19.12, 3.4.22.69
Rhea reactions: RHEA:13065
Evidence: biological system reconstruction evidence based on inference from background scientific knowledge used in manual assertion (ECO:0005547)
References: PMID 29162711, PMID 32288963

Complex: MERS-CoV NSP3-NSP4 complex
Complex Portal accession: CPX-5772

Complex of the MERS coronavirus involved in inducing rearrangement of the host membranes to form double-membrane vesicles which may form a framework for viral genome replication by localizing and concentrating the necessary factors and possibly providing protection from host cell defenses. The multi-spanning transmembrane domains in nsp3 and nsp4 may serve as a scaffold for the assembly of the membrane-associated replication/transcription complex (RTC), a large multisubunit assembly that is comprised of more than a dozen proteins.

Properties: The luminal loops of nsp3 and nsp4 are required to initiate rearrangement of the ER membrane and produce the double-membrane vesicles. Unlike SARS-related coronavirus nsp3-nsp4-nsp6 complexes (CPX-5721, CPX-5691), the orthologous MERS-related coronavirus complex does not require subunit nsp6 (PRO_0000422444) to induce double-membrane vesicle formation.

Gene Ontology: host cell membrane (GO:0033644); viral replication complex formation and maintenance (GO:0046786); viral RNA genome replication (GO:0039694)